# CXCR3
Type: protein
Organism: Homo sapiens
Identifier: P49682
Protein name: C-X-C chemokine receptor type 3

Curated causal relations that act on it:
1. CXCL10 (C-X-C motif chemokine 10) up-regulates the activity of CXCR3 by binding.
  Evidence (PMID 12750173; Homo sapiens, T-lymphocyte): The chemokines CXCL9, 10, and 11 exert their action via CXC chemokine receptor-3 (CXCR3), a receptor highly expressed on activated T cells.
2. CXCL11 (C-X-C motif chemokine 11) up-regulates the activity of CXCR3 by binding.
  Evidence (PMID 12750173; Homo sapiens, T-lymphocyte): The chemokines CXCL9, 10, and 11 exert their action via CXC chemokine receptor-3 (CXCR3), a receptor highly expressed on activated T cells.
3. CXCL9 (C-X-C motif chemokine 9) up-regulates the activity of CXCR3 by binding.
  Evidence (PMID 12750173; Homo sapiens, T-lymphocyte): The chemokines CXCL9, 10, and 11 exert their action via CXC chemokine receptor-3 (CXCR3), a receptor highly expressed on activated T cells.